Curated chemical-gene interactions, Comparative Toxicogenomics Database
Organism: Homo sapiens

Interactions in context:
- [[APP protein modified form binds to Copper] which co-treated with Ascorbic Acid] results in increased oxidation of the compound (PMID 17964426)
- [[[APP protein modified form binds to Copper] which co-treated with Ascorbic Acid] results in increased oxidation of the compound] which results in increased chemical synthesis of 4-hydroxy-2-nonenal (PMID 17964426)
- [[[APP protein modified form binds to Copper] which co-treated with Ascorbic Acid] results in increased oxidation of Phosphatidylcholines] which results in increased chemical synthesis of the compound (PMID 17964426)
- APP protein modified form inhibits the reaction [[Copper co-treated with Ascorbic Acid] results in increased oxidation of the compound] (PMID 17964426)
- [APP protein modified form inhibits the reaction [[Copper co-treated with Ascorbic Acid] results in increased oxidation of the compound]] which results in increased chemical synthesis of 4-hydroxy-2-nonenal (PMID 17964426)
- Deferoxamine inhibits the reaction [[[[APP protein modified form binds to Copper] which co-treated with Ascorbic Acid] results in increased oxidation of the compound] which results in increased chemical synthesis of 4-hydroxy-2-nonenal] (PMID 17964426)
- Edetic Acid inhibits the reaction [[[[APP protein modified form binds to Copper] which co-treated with Ascorbic Acid] results in increased oxidation of the compound] which results in increased chemical synthesis of 4-hydroxy-2-nonenal] (PMID 17964426)
- Edetic Acid inhibits the reaction [[[[APP protein modified form binds to Copper] which co-treated with Ascorbic Acid] results in increased oxidation of Phosphatidylcholines] which results in increased chemical synthesis of the compound] (PMID 17964426)
- Penicillamine inhibits the reaction [[[[APP protein modified form binds to Copper] which co-treated with Ascorbic Acid] results in increased oxidation of Phosphatidylcholines] which results in increased chemical synthesis of the compound] (PMID 17964426)
- Trientine inhibits the reaction [[[[APP protein modified form binds to Copper] which co-treated with Ascorbic Acid] results in increased oxidation of the compound] which results in increased chemical synthesis of 4-hydroxy-2-nonenal] (PMID 17964426)
- Trientine inhibits the reaction [[[[APP protein modified form binds to Copper] which co-treated with Ascorbic Acid] results in increased oxidation of Phosphatidylcholines] which results in increased chemical synthesis of the compound] (PMID 17964426)

Compound: phosphatidylcholine hydroperoxide (MeSH C057590)
